Biomarkers in early detection of gastric cancer
Potential biomarkers in early detection of gastric cancer. Supreet Kaur, et al. Front Pharmacol. 2025;16(NA). PMC12615421, F4

Mechanistic illustration of the phosphate pentose pathway in GC

Text mining of the figure suggests these Homo sapiens genes: G6PD, PAK4, PLK1, TKT, SOX9, PBX3
